Nitrogen metabolism in an organism that the file does not name
Subsystem of OptFlux repository model iWV1314, a genome-scale metabolic model of an organism that the file does not name. It holds 27 reactions and 22 genes.

1. 2-nitropropane dioxygenase, EC 1.13.11.32
   oxygen + 2 2-nitropropane_C3H7NO2 → 2 nitrite_HNO2 + 2 acetone_C3H6O  (cytosol)
   Genes: AO090103000286

2. Nitrite reductase, EC 1.7.1.4
   nitrite_HNO2 + 3 NADPH_C21H30N7O17P3 → H2O_H2O + 3 NADP(+)_C21H28N7O17P3 + ammonium hydroxide  (cytosol)
   Genes: AO090012000624

3. Mesaconate hydratase, EC 4.2.1.34
   H2O_H2O + mesaconate_C5H6O4 → citramalate_C5H8O5  (cytosol)

4. Citramalate lyase, EC 4.1.3.22
   citramalate_C5H8O5 → pyruvate_C3H4O3 + acetate_C2H4O2  (cytosol)

5. Spontaneous conversion
   H2O_H2O + NH3_H3N ⇌ ammonium hydroxide  (cytosol)

6. Carbonic anhydrase, EC 4.2.1.1
   H2O_H2O + CO2_CO2 → hydrogen_H2 + HCO3_CH2O3  (cytosol)
   Genes: AO090010000582

7. Cyanate lyase, EC 4.2.1.104
   H2O_H2O + cyanate_CHNO → carbamate_CH3NO2  (cytosol)
   Genes: AO090102000190

8. Spontaneous conversion
   carbamate_CH3NO2 → NH3_H3N + CO2_CO2  (cytosol)

9. Urea amidolyase, EC 6.3.4.6
   H2O_H2O + urea_CH4N2O + ATP_C10H16N5O13P3 + CO2_CO2 → phosphate_H3O4P + urea-1-carboxylate_C2H4N2O3 + ADP_C10H15N5O10P2  (cytosol)
   Genes: AO090005001159

10. Allophanate hydrolase, EC 3.5.1.54
   urea-1-carboxylate_C2H4N2O3 → 2 NH3_H3N + 2 CO2_CO2  (cytosol)
   Genes: AO090010000596

11. Urease, EC 3.5.1.5
   H2O_H2O + urea_CH4N2O → 2 NH3_H3N + CO2_CO2  (cytosol)
   Genes: AO090003000879

12. 2-nitropropane dioxygenase, EC 1.13.11.32
   oxygen + 2 2-nitropropane_C3H7NO2 → 2 nitrite_HNO2 + 2 acetone_C3H6O  (cytosol)
   Genes: AO090023000783

13. 2-nitropropane dioxygenase, EC 1.13.11.32
   oxygen + 2 2-nitropropane_C3H7NO2 → 2 nitrite_HNO2 + 2 acetone_C3H6O  (cytosol)
   Genes: AO090038000173

14. 2-nitropropane dioxygenase, EC 1.13.11.32
   oxygen + 2 2-nitropropane_C3H7NO2 → 2 nitrite_HNO2 + 2 acetone_C3H6O  (cytosol)
   Genes: AO090701000520

15. Methylaspartate mutase, EC 5.4.99.1
   L-glutamate_C5H9NO4 → threo-3-methyl-L-aspartate_C5H9NO4  (cytosol)

16. Methylaspartate ammonia-lyase, EC 4.3.1.2
   threo-3-methyl-L-aspartate_C5H9NO4 → NH3_H3N + mesaconate_C5H6O4  (cytosol)
   Genes: AO090010000710

17. Allantoinase, EC 3.5.2.5
   allantoin_C4H6N4O3 ⇌ allantoate_C4H8N4O4  (cytosol)
   Genes: AO090011000504

18. Allantoicase, EC 3.5.3.4
   allantoate_C4H8N4O4 ⇌ (-)-ureidoglycolate_C3H6N2O4 + urea_CH4N2O  (peroxisome)
   Genes: AO090005001321

19. Ureidoglycolate hydrolase, EC 4.3.2.3
   (-)-ureidoglycolate_C3H6N2O4 → urea_CH4N2O + glyoxylate_C2H2O3  (peroxisome)
   Genes: AO090005000694

20. Nitrilase, EC 3.5.5.1
   nitrile_CNR → NH3_H3N + monocarboxylic acid anion_CO2R  (cytosol)
   Genes: AO090003000470

21. Nitrilase, EC 3.5.5.1
   nitrile_CNR → NH3_H3N + monocarboxylic acid anion_CO2R  (cytosol)
   Genes: AO090020000571

22. 2-nitropropane dioxygenase, EC 1.13.11.32
   oxygen + 2 2-nitropropane_C3H7NO2 → 2 nitrite_HNO2 + 2 acetone_C3H6O  (cytosol)
   Genes: AO090011000650

23. 2-nitropropane dioxygenase, EC 1.13.11.32
   oxygen + 2 2-nitropropane_C3H7NO2 → 2 nitrite_HNO2 + 2 acetone_C3H6O  (cytosol)
   Genes: AO090010000658

24. Nitrilase, EC 3.5.5.1
   nitrile_CNR → NH3_H3N + monocarboxylic acid anion_CO2R  (cytosol)
   Genes: AO090020000385

25. Nitrate reductase (NADH), EC 1.7.1.1
   nitrate_NO3 + NADH_C21H29N7O14P2 → H2O_H2O + nitrite_HNO2 + NAD(+)_C21H27N7O14P2  (cytosol)
   Genes: AO090003001472

26. Nitrate reductase (NADPH), EC 1.7.1.3
   nitrate_NO3 + NADPH_C21H30N7O17P3 → H2O_H2O + nitrite_HNO2 + NADP(+)_C21H28N7O17P3  (cytosol)
   Genes: AO090012000626

27. Nitrate reductase (NADH), EC 1.7.1.1
   nitrate_NO3 + NADH_C21H29N7O14P2 → H2O_H2O + nitrite_HNO2 + NAD(+)_C21H27N7O14P2  (cytosol)
   Genes: AO090003001473

Genes: AO090103000286, AO090023000783, AO090038000173, AO090701000520, AO090010000710, AO090010000582, AO090102000190, AO090011000504, AO090005001321, AO090010000596, AO090003000470, AO090020000571, AO090003000879, AO090005000694, AO090011000650, AO090010000658, AO090020000385, AO090012000624, AO090003001472, AO090012000626, AO090005001159, AO090003001473